Enzyme: KDM6B
Organism: Homo sapiens
Modification: demethylation
Protein name: Lysine-specific demethylase 6B

Substrates and sites (the sources may list a subunit or partner of the modifying enzyme):
1. H3C3: Lys28 [SIGNOR; PMID 24561908]